Relations of Homo sapiens BUB1B in Comparative Toxicogenomics Database, through Pathway Commons
Pathway Commons computed the links between genes from records about chemicals. Many just mean that two genes share a chemical or a treatment in the cited papers.

BUB1B has its expression controlled by PPARA [PMID 19710929]; TP53 [PMID 22886373].
BUB1B has its state changed by ABCC1 [PMID 12018890, 19781537, 23052202]; ABCC10 [PMID 19781537, 19841739]; AQP7 [PMID 11972053, 32406909]; AQP9 [PMID 11972053, 15336539, 16968895, 19100828, 19341753, 19781537 and 3 more]; AS3MT [PMID 28537708, 32406909]; CES1 [PMID 17464181, 18499340]; CSF3 [PMID 19781537, 22940758]; CTSL [PMID 23968587, 32406909]; GSTO1 [PMID 16930657, 32406909]; PNP [PMID 12928150, 19248796, 32406909]; SLC2A1 [PMID 17064664, 19781537]; SLCO1B1 [PMID 16479312, 32406909].
BUB1B is affected by 17beta-estradiol [PMID 16474171, 19167446, 19484750]; 2,3-dimethoxynaphthalene-1,4-dione [PMID 19031421]; 2-palmitoylglycerol [PMID 37199045]; 5-aza-2'-deoxycytidine [PMID 17464181, 23300844]; 5-azacytidine [PMID 18720364]; 5-fluorouracil [PMID 16557594, 16709241, 19272435]; Arsenic Trioxide [PMID 19371599, 19781537]; CGP 52608 [PMID 28238834]; Copper [PMID 20971185, 30911355]; Dasatinib [PMID 20579391]; Enterolactone [PMID 19167446]; FR900359 [PMID 37730182]; GW 3965 [PMID 31437187]; GW 4064 [PMID 31437187]; N(alpha)-methyl-L-tryptophan [PMID 31054353]; N-Nitrosopyrrolidine [PMID 32234424]; PhIP [PMID 16120219]; Resveratrol [PMID 15767336, 18089832, 19167446]; SP2509 [PMID 29581250]; aflatoxin B1 [PMID 20106945]; aflatoxin M1 [PMID 30928695]; all-trans-retinoic acid [PMID 33167477]; alvespimycin [PMID 19371599]; aristolochic acid A [PMID 33212167]; arsenite(3-) [PMID 32406909].
BUB1B is affected by atrazine [PMID 18585445]; azathioprine [PMID 22623647]; benomyl [PMID 16903866]; benzo[a]pyrene [PMID 16120219, 19770486, 20064835, 21839799]; benzo[a]pyrene diol epoxide I [PMID 19150397, 20382639]; bicalutamide [PMID 15638997]; bisphenol A [PMID 16474171, 26982218, 27979917, 28951153, 29275510, 30816183 and 5 more]; butanal [PMID 26079696]; cadmium atom [PMID 21120746]; caffeine [PMID 35688186]; calcitriol [PMID 21592394]; cannabidiol [PMID 36519830]; carbamazepine [PMID 25979313]; chelator [PMID 30911355]; choline [PMID 17616785]; chromium(6+) [PMID 22886373]; cisplatin [PMID 21858171, 23300844, 27392435]; copper(II) sulfate [PMID 19549813]; coumestrol [PMID 19167446]; cryptolepine [PMID 16120219]; cyclosporin A [PMID 20106945, 21632981, 25562108, 27989131]; deoxynivalenol [PMID 31863870, 35307453]; dibutyl phthalate [PMID 21266533, 28973377, 36828243]; dioxygen [PMID 26516004]; doxorubicin [PMID 15870702, 29803840, 30031762].
BUB1B is affected by etoposide [PMID 16120219]; folic acid [PMID 24657277]; formaldehyde [PMID 23649840]; fulvestrant [PMID 19016759]; genistein [PMID 16474171, 18847459]; geraniol [PMID 27683099]; leflunomide [PMID 28988120]; lucanthone [PMID 21148553]; metformin [PMID 35568294]; methotrexate [PMID 24657277]; nickel atom [PMID 19031421, 25583101]; paclitaxel [PMID 19781537]; paracetamol [PMID 22230336, 29067470, 33387578]; perfluorooctanoic acid [PMID 36326898]; phenethyl isothiocyanate [PMID 26678675]; phorbol 13-acetate 12-myristate [PMID 19031421]; picoxystrobin [PMID 33512557]; pirinixic acid [PMID 19710929]; piroxicam [PMID 21858171]; polychlorobiphenyl [PMID 16474171, 21334430]; progesterone [PMID 21795739, 23012394, 23018184]; propanal [PMID 26079696]; quercetin [PMID 15309432, 21632981, 23727915]; rotenone [PMID 17697112, 33512557]; silicon dioxide [PMID 23806026].
BUB1B is affected by silver(1+) nitrate [PMID 22831968]; sirolimus [PMID 19016759]; sodium arsenite [PMID 29301061, 34032870]; sulindac sulfide [PMID 16184548]; sunitinib [PMID 31533062]; testosterone [PMID 21592394]; thalidomide [PMID 18720364]; thapsigargin [PMID 22378314]; troglitazone [PMID 19140230]; tunicamycin [PMID 22378314]; valproic acid [PMID 21427059, 23179753, 27188386].
BUB1B is in a complex with CDC20 [PMID 11535616, 14681455, 27509861]; G3BP1; HDAC1; MBD2; RORA.